superpathway of testosterone and androsterone degradation

Organisms with evidence: Homo sapiens, Comamonas testosteroni, Rhodococcus sp. SQ1, Mycobacterium tuberculosis H37Rv, Rhodococcus rhodochrous, Rhodococcus jostii RHA1, Saccharomyces cerevisiae, Rhodococcus equi 103S, Salmonella enterica subsp. enterica serovar Typhimurium str. LT2
Source: MetaCyc
The source copy stores no step order; order and directions below are inferred from shared metabolites.

Reactions in order:
1. androsterone + NAD(P)+ <=> 5α-androstane-3,17-dione + NAD(P)H + H+ (EC 1.1.1.357, 1.1.1.213, 1.1.1.209, 1.1.1.50; 1.1.1.209-RXN)
   enzyme: Aldo-keto reductase family 1 member C3 [Homo sapiens], encoded by AKR1C3 (P42330)
   enzyme: Aldo-keto reductase family 1 member C4 [Homo sapiens], encoded by AKR1C4 (P17516); located in cytoplasm
   enzyme: androsterone 3α-dehydrogenase [Comamonas testosteroni], encoded by hsdA (P80702); located in cytosol
   enzyme: androsterone dehydrogenase [Homo sapiens], encoded by AKR1C2 (P52895)
2. 5α-androstane-3,17-dione + an oxidized unknown electron carrier => androst-4-ene-3,17-dione + a reduced unknown electron carrier (EC 1.3.99.5; RXN-12124)
   enzyme: androsterone Δ4-dehydrogenase [Comamonas testosteroni], encoded by tesI (Q59327); cofactors: a flavin; located in inner membrane (sensu Gram-negative Bacteria)
3. testosterone + NAD(P)+ <=> androst-4-ene-3,17-dione + NAD(P)H + H+ (EC 1.1.1.51; 1.1.1.51-RXN)
   enzyme: testosterone 17β dehydrogenase [Comamonas testosteroni], encoded by hsd (P19871)
4. androst-4-ene-3,17-dione + an oxidized unknown electron carrier => androsta-1,4-diene-3,17-dione + a reduced unknown electron carrier (EC 1.3.99.4; RXN-12714)
   enzyme: androst-4-en-3,17-dione Δ1-dehydrogenase [Rhodococcus sp. SQ1], encoded by kstD1 (Q9RA02)
   enzyme: androst-4-en-3,17-dione 1-dehydrogenase [Mycobacterium tuberculosis], encoded by kstD (Rv3537); activated by 17-β-hydroxy-5-α-androstan-3-one
   enzyme: androst-4-en-3,17-dione 1-dehydrogenase [Comamonas testosteroni], encoded by tesH (Q7WSH6)
   follows step 2
5. androsta-1,4-diene-3,17-dione + oxygen + 2 reduced ferredoxin [iron-sulfur] cluster + 2 H+ => 9α-hydroxyandrosta-1,4-diene-3,17-dione + 2 oxidized ferredoxin [iron-sulfur] cluster + H2O (EC 1.14.15.30; RXN-12691)
   enzyme: 1,4-androstadiene-3,17-dione 9α-hydroxylase [Mycobacterium tuberculosis], encoded by kshA (Rv3526); cofactors: a [2Fe-2S] iron-sulfur cluster, a Rieske [2Fe-2S] iron-sulfur cluster, FAD, Fe2+
   enzyme: androsta-1,4-diene-3,17-dione 9α-hydroxylase [Rhodococcus rhodochrous], encoded by kshA (B6V6V5); cofactors: a [2Fe-2S] iron-sulfur cluster, a Rieske [2Fe-2S] iron-sulfur cluster, FAD, Fe2+; inhibited by Zn2+, o-phenanthroline
   enzyme: 3-ketosteroid 9α-hydroxylase [Comamonas testosteroni], encoded by ORF17 (Q7WSH4)
6. 9α-hydroxyandrosta-1,4-diene-3,17-dione => 3-hydroxy-9,10-secoandrosta-1,3,5(10)-triene-9,17-dione (RXN-12715; spontaneous)
7. 3-hydroxy-9,10-secoandrosta-1,3,5(10)-triene-9,17-dione + oxygen + FMNH2 => H+ + 3,4-dihydroxy-9,10-secoandrosta-1,3,5(10)-triene-9,17-dione + H2O + FMN (EC 1.14.14.12; RXN-12717)
   enzyme: 3-hydroxy-9,10-seconandrost-1,3,5(10)-triene-9,17-dione 4-monooxygenase [Rhodococcus jostii], encoded by hsaA (RHA1_ro04539)
   enzyme: 3-hydroxy-9,10-seconandrost-1,3,5(10)-triene-9,17-dione 4-monooxygenase [Mycobacterium tuberculosis], encoded by hsaA (Rv3570c)
8. 3,4-dihydroxy-9,10-secoandrosta-1,3,5(10)-triene-9,17-dione + oxygen => H+ + (1E,2Z)-3-hydroxy-5,9,17-trioxo-4,5:9,10-disecoandrosta-1 (10),2-dien-4-oate (EC 1.13.11.25; 1.13.11.25-RXN)
   enzyme: 3,4-dihydroxy-9,10-secoandrosta-1,3,5(10)-triene-9,17-dione 4,5-dioxygenase [Mycobacterium tuberculosis], encoded by hsaC (Rv3568c); cofactors: Fe2+
   enzyme: 3,4-dihydroxy-9,10-secoandrosta-1,3,5(10)-triene-9,17-dione 4,5-dioxygenase [Comamonas testosteroni], encoded by tesB (Q9FAE3)
   enzyme: 3,4-dihydroxy-9,10-secoandrosta-1,3,5(10)-triene-9,17-dione 4,5-dioxygenase [Rhodococcus jostii], encoded by hsaC (RHA1_ro04541)
9. (1E,2Z)-3-hydroxy-5,9,17-trioxo-4,5:9,10-disecoandrosta-1 (10),2-dien-4-oate + H2O => 3-[(3aS,4S,7aS)-7a-methyl-1,5-dioxo-octahydro-1H-inden-4-yl]propanoate + (2Z,4Z)-2-hydroxyhexa-2,4-dienoate + H+ (EC 3.7.1.17; RXN-12718)
   enzyme: 4,5-9,10-diseco-3-hydroxy-5,9,17-trioxoandrosta-1(10),2-diene-4-oate hydrolase [Comamonas testosteroni], encoded by tesD (Q83VZ6)
   enzyme: 4,5-9,10-diseco-3-hydroxy-5,9,17-trioxoandrosta-1(10),2-diene-4-oate hydrolase [Rhodococcus jostii], encoded by hsaD (RHA1_ro04540)
   enzyme: 4,5-9,10-diseco-3-hydroxy-5,9,17-trioxoandrosta-1(10),2-diene-4-oate hydrolase [Mycobacterium tuberculosis], encoded by hsaD (Rv3569c)
10. 3-[(3aS,4S,7aS)-7a-methyl-1,5-dioxo-octahydro-1H-inden-4-yl]propanoate + ATP + coenzyme A => 3-[(3aS,4S,7aS)-7a-methyl-1,5-dioxo-octahydro-1H-inden-4-yl]propanoyl-CoA + AMP + diphosphate (EC 6.2.1.41; RXN-12746)
   enzyme: acyl-CoA synthetase [Saccharomyces cerevisiae], encoded by FAA2 (YER015W); located in peroxisomal membrane
   enzyme: 3-[(3aS,4S,7aS)-7a-methyl-1,5-dioxo-octahydro-1H-inden-4-yl]propanoyl:CoA ligase [Rhodococcus jostii], encoded by fadD3 (RHA1_ro04595)
   enzyme: 3-[(3aS,4S,7aS)-7a-methyl-1,5-dioxo-octahydro-1H-inden-4-yl]propanoyl:CoA ligase [Mycobacterium tuberculosis], encoded by fadD3 (Rv3561)
11. 3-[(3aS,4S,7aS)-7a-methyl-1,5-dioxo-octahydro-1H-inden-4-yl]propanoyl-CoA + NADPH + H+ <=> 5-hydroxy-3-[(3aS,4S,5R,7aS)-7a-methyl-1,5-dioxo-octahydro-1H-inden-4-yl]propanoyl-CoA + NADP+ (EC 1.1.1.145; RXN-12747)
   enzyme: 3-[(3aS,4S,7aS)-7a-methyl-1,5-dioxo-octahydro-1H-inden-4-yl]propanoyl-CoA reductase [Mycobacterium tuberculosis], encoded by ipdF (Rv3559c); located in cytosol
12. 5-hydroxy-3-[(3aS,4S,5R,7aS)-7a-methyl-1,5-dioxo-octahydro-1H-inden-4-yl]propanoyl-CoA + an oxidized unknown electron carrier => (2E)-3-[(3aS,4S,5R,7aS)-5-hydroxy-7a-methyl-1-oxo-octahydro-1H-inden-4-yl]prop-2-enoyl-CoA + a reduced unknown electron carrier (EC 1.3.99.-; RXN-12748)
   enzyme: 5-hydroxy-3-[(3aS,4S,5R,7aS)-7a-methyl-1,5-dioxo-octahydro-1H-inden-4-yl]propanoyl-CoA dehydrogenase [Rhodococcus equi], encoded by fadE30 (E4WD16)
   enzyme: 5-hydroxy-3-[(3aS,4S,5R,7aS)-7a-methyl-1,5-dioxo-octahydro-1H-inden-4-yl]propanoyl-CoA dehydrogenase [Mycobacterium tuberculosis], encoded by fadE30 (Rv3560c)
13. (2E)-3-[(3aS,4S,5R,7aS)-5-hydroxy-7a-methyl-1-oxo-octahydro-1H-inden-4-yl]prop-2-enoyl-CoA + H2O => 3-[(3aS,4S,5R,7aS)-5-hydroxy-7a-methyl-1-oxo-octahydro-1H-inden-4-yl]-3-hydroxypropanoyl-CoA (EC 4.2.1.-; RXN-12749)
   enzyme: (2E)-3-[(3aS,4S,5R,7aS)-5-hydroxy-7a-methyl-1-oxo-octahydro-1H-inden-4-yl]prop-2-enoate hydratase, gene not recorded
14. 3-[(3aS,4S,5R,7aS)-5-hydroxy-7a-methyl-1-oxo-octahydro-1H-inden-4-yl]-3-hydroxypropanoyl-CoA + NAD+ => 3-[(3aS,4S,5R,7aS)-5-hydroxy-7a-methyl-1-oxo-octahydro-1H-inden-4-yl]-3-oxopropanoyl-CoA + NADH + H+ (EC 1.1.1.35; RXN-12750)
   enzyme: 3-[(3aS,4S,5R,7aS)-5-hydroxy-7a-methyl-1-oxo-octahydro-1H-inden-4-yl]-3-hydroxypropanoate dehydrogenase, gene not recorded
15. 3-[(3aS,4S,5R,7aS)-5-hydroxy-7a-methyl-1-oxo-octahydro-1H-inden-4-yl]-3-oxopropanoyl-CoA + coenzyme A => 3-[(3aS,4S,5R,7aS)-5-hydroxy-7a-methyl-1-oxo-octahydro-1H-indene-4-carboxyl-CoA + acetyl-CoA (EC 2.3.1.16; RXN-12751)
   enzyme: 3-[(3aS,4S,5R,7aS)-5-hydroxy-7a-methyl-1-oxo-octahydro-1H-inden-4-yl]-3-oxopropanoyl-CoA hydrolase, gene not recorded
16. 3-[(3aS,4S,5R,7aS)-5-hydroxy-7a-methyl-1-oxo-octahydro-1H-indene-4-carboxyl-CoA + NAD+ => (5R,7aS)-5-hydroxy-7a-methyl-1-oxo-3,5,6,7-tetrahydro-2H-indene-4-carboxyl-CoA + NADH + H+ (EC 1.3.1.-; RXN-19796)
   enzyme: 3-[(3aS,4S,5R,7aS)-5-hydroxy-7a-methyl-1-oxo-octahydro-1H-indene-4-carboxyl-CoA dehydrogenase [Mycobacterium tuberculosis], encoded by ipdC (Rv3553); located in cytosol, inner membrane (sensu Actinobacteria)
17. (5R,7aS)-5-hydroxy-7a-methyl-1-oxo-3,5,6,7-tetrahydro-2H-indene-4-carboxyl-CoA + NAD+ => (5R,7aS)-7a-methyl-1,5-dioxo-3,5,6,7-tetrahydro-2H-indene-4-carboxyl-CoA + NADH + H+ (EC 1.1.1.-; RXN-19797)
   enzyme: 5-hydroxy-7a-methyl-1-oxo-3,5,6,7-tetrahydro-2H-indene-4-carboxyl-CoA dehydrogenase [Mycobacterium tuberculosis], encoded by ipdF (Rv3559c); located in cytosol
18. (5R,7aS)-7a-methyl-1,5-dioxo-3,5,6,7-tetrahydro-2H-indene-4-carboxyl-CoA + H2O => (3R)-2-(2-carboxyethyl)-3-methyl-6-oxocyclohex-1-ene-1-carboxyl-CoA + H+ (EC 4.1.99.-; RXN-19798)
   enzyme: (5R,7aS)-7a-methyl-1,5-dioxo-3,5,6,7-tetrahydro-2H-indene-4-carboxyl-CoA hydrolase [Mycobacterium tuberculosis], encoded by echA20 (Rv3550); located in cytosol
19. (3R)-2-(2-carboxyethyl)-3-methyl-6-oxocyclohex-1-ene-1-carboxyl-CoA + H2O => 9-carboxy-6-methyl-3,7-dioxononanoyl-CoA (EC 4.1.99.-; RXN-19799)
   enzyme: (3R)-2-(2-carboxyethyl)-3-methyl-6-oxocyclohex-1-ene-1-carboxyl-CoA hydrolase [Mycobacterium tuberculosis], encoded by ipdB (Rv3552) + ipdA (Rv3551)
20. 9-carboxy-6-methyl-3,7-dioxononanoyl-CoA + coenzyme A => 7-carboxy-4-methyl-5-oxoheptanoyl-CoA + acetyl-CoA (EC 2.3.1.16; RXN-19800)
   enzyme: 9-carboxy-5-methyl-4,8-dioxononanoyl-CoA thiolase [Mycobacterium tuberculosis], encoded by fadA6 (Rv3556c); located in cytosol
21. 7-carboxy-4-methyl-5-oxoheptanoyl-CoA + an oxidized electron-transfer flavoprotein + H+ => (2E)-7-carboxy-4-methyl-5-oxohept-2-enoyl-CoA + a reduced electron-transfer flavoprotein (EC 1.3.8.-; RXN-19801)
   enzyme: 7-carboxy-5-methyl-4-oxoheptanoyl-CoA dehydrogenase [Mycobacterium tuberculosis], encoded by fadE32 (P96845); located in cytosol
22. (2E)-7-carboxy-4-methyl-5-oxohept-2-enoyl-CoA + H2O => (3R)-7-carboxy-3-hydroxy-4-methyl-5-oxoheptanoyl-CoA (EC 4.2.1.119; RXN-19802)
   no enzyme is linked to this step in the database
23. (3R)-7-carboxy-3-hydroxy-4-methyl-5-oxoheptanoyl-CoA + NAD+ => 7-carboxy-4-methyl-3,5-dioxoheptanoyl-CoA + NADH + H+ (EC 1.1.1.35; RXN-19803)
   no enzyme is linked to this step in the database
24. 7-carboxy-4-methyl-3,5-dioxoheptanoyl-CoA + coenzyme A => 5-carboxy-2-methyl-3-oxopentanoyl-CoA + acetyl-CoA (EC 2.3.1.16; RXN-19804)
   no enzyme is linked to this step in the database
25. 5-carboxy-2-methyl-3-oxopentanoyl-CoA + coenzyme A => succinyl-CoA + propanoyl-CoA (EC 2.3.1.-; RXN-19805)
   no enzyme is linked to this step in the database
26. (2Z,4Z)-2-hydroxyhexa-2,4-dienoate + H2O => (S)-4-hydroxy-2-oxohexanoate (EC 4.2.1.132; RXN-12734)
   enzyme: 2-hydroxyhexa-2,4-dienoate hydratase [Rhodococcus jostii], encoded by hsaE (Q0S817)
   enzyme: 2-hydroxyhexa-2,4-dienoate hydratase [Comamonas testosteroni], encoded by tesE (Q83VZ5)
   enzyme: 2-hydroxyhexa-2,4-dienoate hydratase [Mycobacterium tuberculosis], encoded by hsaE (I6XHH5)
   follows step 9
27. (S)-4-hydroxy-2-oxohexanoate <=> pyruvate + 1-propanal (EC 4.1.3.43; RXN-12735)
   enzyme: 4-hydroxy-2-oxohexanoate aldolase [Mycobacterium tuberculosis], encoded by hsaF (Rv3534c); cofactors: Mn2+
   enzyme: 4-hydroxy-2-oxohexanoate aldolase [Comamonas testosteroni], encoded by tesG (Q83VZ3)
   enzyme: 4-hydroxy-2-oxohexanoate aldolase [Rhodococcus jostii], encoded by hsaF (RHA1_ro04535)
28. 1-propanal + coenzyme A + NAD+ <=> propanoyl-CoA + NADH + H+ (EC 1.2.1.87; RXN-12736)
   enzyme: CoA-dependent propionaldehyde dehydrogenase [Salmonella enterica], encoded by pduP (STM2051)
   enzyme: propanal dehydrogenase [Rhodococcus jostii], encoded by hsaG (RHA1_ro04534)
   enzyme: propanal dehydrogenase [Mycobacterium tuberculosis], encoded by hsaG (Rv3535c)
   enzyme: propanal dehydrogenase [Comamonas testosteroni], encoded by tesF (Q83VZ4)
   enzyme: propanal dehydrogenase, gene not recorded (protein acetaldehyde dehydrogenase)

Genes (33): AKR1C3, AKR1C4, hsdA, AKR1C2, tesI, hsd, kstD1, kstD, tesH, kshA, ORF17, hsaA, hsaC, tesB, tesD, hsaD, FAA2, fadD3, ipdF, fadE30, ipdC, echA20, ipdB, ipdA, fadA6, fadE32, hsaE, tesE, hsaF, tesG, pduP, hsaG, tesF

Identifier: PWY-6937
Pathway class: Steroid Degradation
Sub-pathways: testosterone and androsterone degradation to androstendione (aerobic); androstenedione degradation I (aerobic)
Expected taxonomic range: Bacteria
